Organism: Arabidopsis thaliana
Category: Signaling

Compounds and other labels in the diagram:
1-Methylhistidine; tRNA(Ala)

Pathway: npr 1-1 (PW122236)